MNXR205879: reaction in the MetaNetX namespace

Reaction: ketoprofen [side 1] = ketoprofen [side 2]
Mass and charge balanced. Transport between compartments.

The same reaction in each source database:
- VMH KPROFENte: Ketoprofen (2-(3-Benzoylphenyl)Propionic Acid) [cytosol] => Ketoprofen (2-(3-Benzoylphenyl)Propionic Acid) [extracellular]
- VMH KPROFENtepp: Ketoprofen (2-(3-Benzoylphenyl)Propionic Acid) [cytosol] => Ketoprofen (2-(3-Benzoylphenyl)Propionic Acid) [periplasm]
- VMH KPROFENtex: Ketoprofen (2-(3-Benzoylphenyl)Propionic Acid) [extracellular] => Ketoprofen (2-(3-Benzoylphenyl)Propionic Acid) [periplasm]
